# KDM3B
Type: protein
Organism: Homo sapiens
Identifier: Q7LBC6
Protein name: Lysine-specific demethylase 3B

Targets:
1. KDM3B down-regulates the activity of H3-3A by demethylation at Lys10. PMID 16603237
2. KDM3B down-regulates the activity of H3-4 by demethylation at Lys10. PMID 16603237
3. KDM3B down-regulates the activity of H3C1 by demethylation at Lys10. PMID 16603237
4. KDM3B increases the expression of PPARA by transcriptional regulation. PMID 19194461
5. KDM3B increases the expression of UCP1 by transcriptional regulation. PMID 19194461